5-O-phosphono-alpha-D-ribofuranosyl diphosphate (Homo sapiens): relations recorded in INOH
These relations were computed from reaction records, so a cited paper may support only one of the underlying steps. Where INOH names a whole class, such as kinases, every member is listed, tested or not.

5-O-phosphono-alpha-D-ribofuranosyl diphosphate is produced from Diphosphate.